# Rnf20 (ring finger protein 20)

Organism: Mus musculus
Source: UbiBrowser, known E3 ligase substrates

E3 family: RING

Substrates (1):
- H2bc1 (H2B clustered histone 1): RNF20/RNF40-mediated monoubiquitination of histone H2B on lysine 120 (H2Bub) has been suggested as a potential mediator of DSB repair, although the nature and function of this posttranslational modification remain enigmatic.; PMID 30692271
